Curated chemical-gene interactions, Comparative Toxicogenomics Database (part 12 of 16)
Organism: Mus musculus

- [the compound co-treated with 2,5,2',5'-tetrachlorobiphenyl co-treated with 2,4,5,2',5'-pentachlorobiphenyl co-treated with 2,2',3',4,4',5-hexachlorobiphenyl co-treated with 2,4,5,2',4',5'-hexachlorobiphenyl co-treated with PCB 180] results in decreased expression of PPP1R1C mRNA (PMID 25510870)
- [the compound co-treated with 2,5,2',5'-tetrachlorobiphenyl co-treated with 2,4,5,2',5'-pentachlorobiphenyl co-treated with 2,2',3',4,4',5-hexachlorobiphenyl co-treated with 2,4,5,2',4',5'-hexachlorobiphenyl co-treated with PCB 180] results in decreased expression of PPP1R3A mRNA (PMID 25510870)
- [the compound co-treated with 2,5,2',5'-tetrachlorobiphenyl co-treated with 2,4,5,2',5'-pentachlorobiphenyl co-treated with 2,2',3',4,4',5-hexachlorobiphenyl co-treated with 2,4,5,2',4',5'-hexachlorobiphenyl co-treated with PCB 180] results in increased expression of PPP2R2B mRNA (PMID 25510870)
- [the compound co-treated with 2,5,2',5'-tetrachlorobiphenyl co-treated with 2,4,5,2',5'-pentachlorobiphenyl co-treated with 2,2',3',4,4',5-hexachlorobiphenyl co-treated with 2,4,5,2',4',5'-hexachlorobiphenyl co-treated with PCB 180] results in decreased expression of PPTC7 mRNA (PMID 25510870)
- [the compound co-treated with 2,5,2',5'-tetrachlorobiphenyl co-treated with 2,4,5,2',5'-pentachlorobiphenyl co-treated with 2,2',3',4,4',5-hexachlorobiphenyl co-treated with 2,4,5,2',4',5'-hexachlorobiphenyl co-treated with PCB 180] results in increased expression of PRAMEL4 mRNA (PMID 25510870)
- [the compound co-treated with 2,5,2',5'-tetrachlorobiphenyl co-treated with 2,4,5,2',5'-pentachlorobiphenyl co-treated with 2,2',3',4,4',5-hexachlorobiphenyl co-treated with 2,4,5,2',4',5'-hexachlorobiphenyl co-treated with PCB 180] results in increased expression of PRAMEL48 mRNA (PMID 25510870)
- [the compound co-treated with 2,5,2',5'-tetrachlorobiphenyl co-treated with 2,4,5,2',5'-pentachlorobiphenyl co-treated with 2,2',3',4,4',5-hexachlorobiphenyl co-treated with 2,4,5,2',4',5'-hexachlorobiphenyl co-treated with PCB 180] results in increased expression of PRC1 mRNA (PMID 25510870)
- [the compound co-treated with 2,5,2',5'-tetrachlorobiphenyl co-treated with 2,4,5,2',5'-pentachlorobiphenyl co-treated with 2,2',3',4,4',5-hexachlorobiphenyl co-treated with 2,4,5,2',4',5'-hexachlorobiphenyl co-treated with PCB 180] results in increased expression of PRCP mRNA (PMID 25510870)
- [the compound co-treated with 2,5,2',5'-tetrachlorobiphenyl co-treated with 2,4,5,2',5'-pentachlorobiphenyl co-treated with 2,2',3',4,4',5-hexachlorobiphenyl co-treated with 2,4,5,2',4',5'-hexachlorobiphenyl co-treated with PCB 180] results in increased expression of PRDM13 mRNA (PMID 25510870)
- [the compound co-treated with 2,5,2',5'-tetrachlorobiphenyl co-treated with 2,4,5,2',5'-pentachlorobiphenyl co-treated with 2,2',3',4,4',5-hexachlorobiphenyl co-treated with 2,4,5,2',4',5'-hexachlorobiphenyl co-treated with PCB 180] results in increased expression of PRDM8 mRNA (PMID 25510870)
- [the compound co-treated with 2,5,2',5'-tetrachlorobiphenyl co-treated with 2,4,5,2',5'-pentachlorobiphenyl co-treated with 2,2',3',4,4',5-hexachlorobiphenyl co-treated with 2,4,5,2',4',5'-hexachlorobiphenyl co-treated with PCB 180] results in increased expression of PRDM9 mRNA (PMID 25510870)
- [the compound co-treated with 2,5,2',5'-tetrachlorobiphenyl co-treated with 2,4,5,2',5'-pentachlorobiphenyl co-treated with 2,2',3',4,4',5-hexachlorobiphenyl co-treated with 2,4,5,2',4',5'-hexachlorobiphenyl co-treated with PCB 180] results in increased expression of PRIM1 mRNA (PMID 25510870)
- [the compound co-treated with 2,5,2',5'-tetrachlorobiphenyl co-treated with 2,4,5,2',5'-pentachlorobiphenyl co-treated with 2,2',3',4,4',5-hexachlorobiphenyl co-treated with 2,4,5,2',4',5'-hexachlorobiphenyl co-treated with PCB 180] affects the expression of PRIM2 mRNA (PMID 25510870)
- [the compound co-treated with 2,5,2',5'-tetrachlorobiphenyl co-treated with 2,4,5,2',5'-pentachlorobiphenyl co-treated with 2,2',3',4,4',5-hexachlorobiphenyl co-treated with 2,4,5,2',4',5'-hexachlorobiphenyl co-treated with PCB 180] results in decreased expression of PRKCE mRNA (PMID 25510870)
- [the compound co-treated with 2,5,2',5'-tetrachlorobiphenyl co-treated with 2,4,5,2',5'-pentachlorobiphenyl co-treated with 2,2',3',4,4',5-hexachlorobiphenyl co-treated with 2,4,5,2',4',5'-hexachlorobiphenyl co-treated with PCB 180] results in increased expression of PRM1 mRNA (PMID 25510870)
- [the compound co-treated with 2,5,2',5'-tetrachlorobiphenyl co-treated with 2,4,5,2',5'-pentachlorobiphenyl co-treated with 2,2',3',4,4',5-hexachlorobiphenyl co-treated with 2,4,5,2',4',5'-hexachlorobiphenyl co-treated with PCB 180] results in decreased expression of PRMT8 mRNA (PMID 25510870)
- [the compound co-treated with 2,5,2',5'-tetrachlorobiphenyl co-treated with 2,4,5,2',5'-pentachlorobiphenyl co-treated with 2,2',3',4,4',5-hexachlorobiphenyl co-treated with 2,4,5,2',4',5'-hexachlorobiphenyl co-treated with PCB 180] results in decreased expression of PROCA1 mRNA (PMID 25510870)
- [the compound co-treated with 2,5,2',5'-tetrachlorobiphenyl co-treated with 2,4,5,2',5'-pentachlorobiphenyl co-treated with 2,2',3',4,4',5-hexachlorobiphenyl co-treated with 2,4,5,2',4',5'-hexachlorobiphenyl co-treated with PCB 180] results in increased expression of PROKR2 mRNA (PMID 25510870)
- [the compound co-treated with 2,5,2',5'-tetrachlorobiphenyl co-treated with 2,4,5,2',5'-pentachlorobiphenyl co-treated with 2,2',3',4,4',5-hexachlorobiphenyl co-treated with 2,4,5,2',4',5'-hexachlorobiphenyl co-treated with PCB 180] results in increased expression of PRPF31 mRNA (PMID 25510870)
- [the compound co-treated with 2,5,2',5'-tetrachlorobiphenyl co-treated with 2,4,5,2',5'-pentachlorobiphenyl co-treated with 2,2',3',4,4',5-hexachlorobiphenyl co-treated with 2,4,5,2',4',5'-hexachlorobiphenyl co-treated with PCB 180] results in increased expression of PRR11 mRNA (PMID 25510870)
- [the compound co-treated with 2,5,2',5'-tetrachlorobiphenyl co-treated with 2,4,5,2',5'-pentachlorobiphenyl co-treated with 2,2',3',4,4',5-hexachlorobiphenyl co-treated with 2,4,5,2',4',5'-hexachlorobiphenyl co-treated with PCB 180] results in decreased expression of PRR32 mRNA (PMID 25510870)
- [the compound co-treated with 2,5,2',5'-tetrachlorobiphenyl co-treated with 2,4,5,2',5'-pentachlorobiphenyl co-treated with 2,2',3',4,4',5-hexachlorobiphenyl co-treated with 2,4,5,2',4',5'-hexachlorobiphenyl co-treated with PCB 180] results in increased expression of PRRG3 mRNA (PMID 25510870)
- [the compound co-treated with 2,5,2',5'-tetrachlorobiphenyl co-treated with 2,4,5,2',5'-pentachlorobiphenyl co-treated with 2,2',3',4,4',5-hexachlorobiphenyl co-treated with 2,4,5,2',4',5'-hexachlorobiphenyl co-treated with PCB 180] results in decreased expression of PRSS23 mRNA (PMID 25510870)
- [the compound co-treated with 2,5,2',5'-tetrachlorobiphenyl co-treated with 2,4,5,2',5'-pentachlorobiphenyl co-treated with 2,2',3',4,4',5-hexachlorobiphenyl co-treated with 2,4,5,2',4',5'-hexachlorobiphenyl co-treated with PCB 180] results in decreased expression of PRSS8 mRNA (PMID 25510870)
- [the compound co-treated with 2,5,2',5'-tetrachlorobiphenyl co-treated with 2,4,5,2',5'-pentachlorobiphenyl co-treated with 2,2',3',4,4',5-hexachlorobiphenyl co-treated with 2,4,5,2',4',5'-hexachlorobiphenyl co-treated with PCB 180] results in increased expression of PRTG mRNA (PMID 25510870)
- [the compound co-treated with 2,5,2',5'-tetrachlorobiphenyl co-treated with 2,4,5,2',5'-pentachlorobiphenyl co-treated with 2,2',3',4,4',5-hexachlorobiphenyl co-treated with 2,4,5,2',4',5'-hexachlorobiphenyl co-treated with PCB 180] results in decreased expression of PRUNE2 mRNA (PMID 25510870)
- [the compound co-treated with 2,5,2',5'-tetrachlorobiphenyl co-treated with 2,4,5,2',5'-pentachlorobiphenyl co-treated with 2,2',3',4,4',5-hexachlorobiphenyl co-treated with 2,4,5,2',4',5'-hexachlorobiphenyl co-treated with PCB 180] results in increased expression of PRX mRNA (PMID 25510870)
- [the compound co-treated with 2,5,2',5'-tetrachlorobiphenyl co-treated with 2,4,5,2',5'-pentachlorobiphenyl co-treated with 2,2',3',4,4',5-hexachlorobiphenyl co-treated with 2,4,5,2',4',5'-hexachlorobiphenyl co-treated with PCB 180] results in decreased expression of PSD mRNA (PMID 25510870)
- [the compound co-treated with 2,5,2',5'-tetrachlorobiphenyl co-treated with 2,4,5,2',5'-pentachlorobiphenyl co-treated with 2,2',3',4,4',5-hexachlorobiphenyl co-treated with 2,4,5,2',4',5'-hexachlorobiphenyl co-treated with PCB 180] results in decreased expression of PSD3 mRNA (PMID 25510870)
- [the compound co-treated with 2,5,2',5'-tetrachlorobiphenyl co-treated with 2,4,5,2',5'-pentachlorobiphenyl co-treated with 2,2',3',4,4',5-hexachlorobiphenyl co-treated with 2,4,5,2',4',5'-hexachlorobiphenyl co-treated with PCB 180] results in decreased expression of PSG28 mRNA (PMID 25510870)
- [the compound co-treated with 2,5,2',5'-tetrachlorobiphenyl co-treated with 2,4,5,2',5'-pentachlorobiphenyl co-treated with 2,2',3',4,4',5-hexachlorobiphenyl co-treated with 2,4,5,2',4',5'-hexachlorobiphenyl co-treated with PCB 180] results in increased expression of PSRC1 mRNA (PMID 25510870)
- [the compound co-treated with 2,5,2',5'-tetrachlorobiphenyl co-treated with 2,4,5,2',5'-pentachlorobiphenyl co-treated with 2,2',3',4,4',5-hexachlorobiphenyl co-treated with 2,4,5,2',4',5'-hexachlorobiphenyl co-treated with PCB 180] results in decreased expression of PTBP3 mRNA (PMID 25510870)
- [the compound co-treated with 2,5,2',5'-tetrachlorobiphenyl co-treated with 2,4,5,2',5'-pentachlorobiphenyl co-treated with 2,2',3',4,4',5-hexachlorobiphenyl co-treated with 2,4,5,2',4',5'-hexachlorobiphenyl co-treated with PCB 180] results in increased expression of PTCH2 mRNA (PMID 25510870)
- [the compound co-treated with 2,5,2',5'-tetrachlorobiphenyl co-treated with 2,4,5,2',5'-pentachlorobiphenyl co-treated with 2,2',3',4,4',5-hexachlorobiphenyl co-treated with 2,4,5,2',4',5'-hexachlorobiphenyl co-treated with PCB 180] results in decreased expression of PTGER3 mRNA (PMID 25510870)
- [the compound co-treated with 2,5,2',5'-tetrachlorobiphenyl co-treated with 2,4,5,2',5'-pentachlorobiphenyl co-treated with 2,2',3',4,4',5-hexachlorobiphenyl co-treated with 2,4,5,2',4',5'-hexachlorobiphenyl co-treated with PCB 180] results in decreased expression of PTK2B mRNA (PMID 25510870)
- [the compound co-treated with 2,5,2',5'-tetrachlorobiphenyl co-treated with 2,4,5,2',5'-pentachlorobiphenyl co-treated with 2,2',3',4,4',5-hexachlorobiphenyl co-treated with 2,4,5,2',4',5'-hexachlorobiphenyl co-treated with PCB 180] results in decreased expression of PTPN3 mRNA (PMID 25510870)
- [the compound co-treated with 2,5,2',5'-tetrachlorobiphenyl co-treated with 2,4,5,2',5'-pentachlorobiphenyl co-treated with 2,2',3',4,4',5-hexachlorobiphenyl co-treated with 2,4,5,2',4',5'-hexachlorobiphenyl co-treated with PCB 180] results in decreased expression of PTPN4 mRNA (PMID 25510870)
- [the compound co-treated with 2,5,2',5'-tetrachlorobiphenyl co-treated with 2,4,5,2',5'-pentachlorobiphenyl co-treated with 2,2',3',4,4',5-hexachlorobiphenyl co-treated with 2,4,5,2',4',5'-hexachlorobiphenyl co-treated with PCB 180] results in decreased expression of PTPRJ mRNA (PMID 25510870)
- [the compound co-treated with 2,5,2',5'-tetrachlorobiphenyl co-treated with 2,4,5,2',5'-pentachlorobiphenyl co-treated with 2,2',3',4,4',5-hexachlorobiphenyl co-treated with 2,4,5,2',4',5'-hexachlorobiphenyl co-treated with PCB 180] results in decreased expression of PTPRN2 mRNA (PMID 25510870)
- [the compound co-treated with 2,5,2',5'-tetrachlorobiphenyl co-treated with 2,4,5,2',5'-pentachlorobiphenyl co-treated with 2,2',3',4,4',5-hexachlorobiphenyl co-treated with 2,4,5,2',4',5'-hexachlorobiphenyl co-treated with PCB 180] results in increased expression of PTPRS mRNA (PMID 25510870)
- [the compound co-treated with 2,5,2',5'-tetrachlorobiphenyl co-treated with 2,4,5,2',5'-pentachlorobiphenyl co-treated with 2,2',3',4,4',5-hexachlorobiphenyl co-treated with 2,4,5,2',4',5'-hexachlorobiphenyl co-treated with PCB 180] results in decreased expression of PTPRU mRNA (PMID 25510870)
- [the compound co-treated with 2,5,2',5'-tetrachlorobiphenyl co-treated with 2,4,5,2',5'-pentachlorobiphenyl co-treated with 2,2',3',4,4',5-hexachlorobiphenyl co-treated with 2,4,5,2',4',5'-hexachlorobiphenyl co-treated with PCB 180] results in increased expression of PTTG1 mRNA (PMID 25510870)
- [the compound co-treated with 2,5,2',5'-tetrachlorobiphenyl co-treated with 2,4,5,2',5'-pentachlorobiphenyl co-treated with 2,2',3',4,4',5-hexachlorobiphenyl co-treated with 2,4,5,2',4',5'-hexachlorobiphenyl co-treated with PCB 180] results in decreased expression of PVALB mRNA (PMID 25510870)
- [the compound co-treated with 2,5,2',5'-tetrachlorobiphenyl co-treated with 2,4,5,2',5'-pentachlorobiphenyl co-treated with 2,2',3',4,4',5-hexachlorobiphenyl co-treated with 2,4,5,2',4',5'-hexachlorobiphenyl co-treated with PCB 180] results in decreased expression of PVR mRNA (PMID 25510870)
- [the compound co-treated with 2,5,2',5'-tetrachlorobiphenyl co-treated with 2,4,5,2',5'-pentachlorobiphenyl co-treated with 2,2',3',4,4',5-hexachlorobiphenyl co-treated with 2,4,5,2',4',5'-hexachlorobiphenyl co-treated with PCB 180] results in decreased expression of PXYLP1 mRNA (PMID 25510870)
- [the compound co-treated with 2,5,2',5'-tetrachlorobiphenyl co-treated with 2,4,5,2',5'-pentachlorobiphenyl co-treated with 2,2',3',4,4',5-hexachlorobiphenyl co-treated with 2,4,5,2',4',5'-hexachlorobiphenyl co-treated with PCB 180] results in decreased expression of QRFPR mRNA (PMID 25510870)
- [the compound co-treated with 2,5,2',5'-tetrachlorobiphenyl co-treated with 2,4,5,2',5'-pentachlorobiphenyl co-treated with 2,2',3',4,4',5-hexachlorobiphenyl co-treated with 2,4,5,2',4',5'-hexachlorobiphenyl co-treated with PCB 180] results in increased expression of QSER1 mRNA (PMID 25510870)
- [the compound co-treated with 2,5,2',5'-tetrachlorobiphenyl co-treated with 2,4,5,2',5'-pentachlorobiphenyl co-treated with 2,2',3',4,4',5-hexachlorobiphenyl co-treated with 2,4,5,2',4',5'-hexachlorobiphenyl co-treated with PCB 180] results in decreased expression of RAB4A mRNA (PMID 25510870)
- [the compound co-treated with 2,5,2',5'-tetrachlorobiphenyl co-treated with 2,4,5,2',5'-pentachlorobiphenyl co-treated with 2,2',3',4,4',5-hexachlorobiphenyl co-treated with 2,4,5,2',4',5'-hexachlorobiphenyl co-treated with PCB 180] results in decreased expression of RAB5B mRNA (PMID 25510870)
- [the compound co-treated with 2,5,2',5'-tetrachlorobiphenyl co-treated with 2,4,5,2',5'-pentachlorobiphenyl co-treated with 2,2',3',4,4',5-hexachlorobiphenyl co-treated with 2,4,5,2',4',5'-hexachlorobiphenyl co-treated with PCB 180] results in increased expression of RACGAP1 mRNA (PMID 25510870)
- [the compound co-treated with 2,5,2',5'-tetrachlorobiphenyl co-treated with 2,4,5,2',5'-pentachlorobiphenyl co-treated with 2,2',3',4,4',5-hexachlorobiphenyl co-treated with 2,4,5,2',4',5'-hexachlorobiphenyl co-treated with PCB 180] results in decreased expression of RAD21L mRNA (PMID 25510870)
- [the compound co-treated with 2,5,2',5'-tetrachlorobiphenyl co-treated with 2,4,5,2',5'-pentachlorobiphenyl co-treated with 2,2',3',4,4',5-hexachlorobiphenyl co-treated with 2,4,5,2',4',5'-hexachlorobiphenyl co-treated with PCB 180] results in increased expression of RAD51 mRNA (PMID 25510870)
- [the compound co-treated with 2,5,2',5'-tetrachlorobiphenyl co-treated with 2,4,5,2',5'-pentachlorobiphenyl co-treated with 2,2',3',4,4',5-hexachlorobiphenyl co-treated with 2,4,5,2',4',5'-hexachlorobiphenyl co-treated with PCB 180] results in increased expression of RAD51AP1 mRNA (PMID 25510870)
- [the compound co-treated with 2,5,2',5'-tetrachlorobiphenyl co-treated with 2,4,5,2',5'-pentachlorobiphenyl co-treated with 2,2',3',4,4',5-hexachlorobiphenyl co-treated with 2,4,5,2',4',5'-hexachlorobiphenyl co-treated with PCB 180] results in increased expression of RAD54B mRNA (PMID 25510870)
- [the compound co-treated with 2,5,2',5'-tetrachlorobiphenyl co-treated with 2,4,5,2',5'-pentachlorobiphenyl co-treated with 2,2',3',4,4',5-hexachlorobiphenyl co-treated with 2,4,5,2',4',5'-hexachlorobiphenyl co-treated with PCB 180] results in increased expression of RAG1 mRNA (PMID 25510870)
- [the compound co-treated with 2,5,2',5'-tetrachlorobiphenyl co-treated with 2,4,5,2',5'-pentachlorobiphenyl co-treated with 2,2',3',4,4',5-hexachlorobiphenyl co-treated with 2,4,5,2',4',5'-hexachlorobiphenyl co-treated with PCB 180] results in increased expression of RAI1 mRNA (PMID 25510870)
- [the compound co-treated with 2,5,2',5'-tetrachlorobiphenyl co-treated with 2,4,5,2',5'-pentachlorobiphenyl co-treated with 2,2',3',4,4',5-hexachlorobiphenyl co-treated with 2,4,5,2',4',5'-hexachlorobiphenyl co-treated with PCB 180] results in increased expression of RALGAPA2 mRNA (PMID 25510870)
- [the compound co-treated with 2,5,2',5'-tetrachlorobiphenyl co-treated with 2,4,5,2',5'-pentachlorobiphenyl co-treated with 2,2',3',4,4',5-hexachlorobiphenyl co-treated with 2,4,5,2',4',5'-hexachlorobiphenyl co-treated with PCB 180] results in decreased expression of RALYL mRNA (PMID 25510870)
- [the compound co-treated with 2,5,2',5'-tetrachlorobiphenyl co-treated with 2,4,5,2',5'-pentachlorobiphenyl co-treated with 2,2',3',4,4',5-hexachlorobiphenyl co-treated with 2,4,5,2',4',5'-hexachlorobiphenyl co-treated with PCB 180] results in decreased expression of RAP2C mRNA (PMID 25510870)
- [the compound co-treated with 2,5,2',5'-tetrachlorobiphenyl co-treated with 2,4,5,2',5'-pentachlorobiphenyl co-treated with 2,2',3',4,4',5-hexachlorobiphenyl co-treated with 2,4,5,2',4',5'-hexachlorobiphenyl co-treated with PCB 180] results in increased expression of RAPH1 mRNA (PMID 25510870)
- [the compound co-treated with 2,5,2',5'-tetrachlorobiphenyl co-treated with 2,4,5,2',5'-pentachlorobiphenyl co-treated with 2,2',3',4,4',5-hexachlorobiphenyl co-treated with 2,4,5,2',4',5'-hexachlorobiphenyl co-treated with PCB 180] results in increased expression of RASGRP1 mRNA (PMID 25510870)
- [the compound co-treated with 2,5,2',5'-tetrachlorobiphenyl co-treated with 2,4,5,2',5'-pentachlorobiphenyl co-treated with 2,2',3',4,4',5-hexachlorobiphenyl co-treated with 2,4,5,2',4',5'-hexachlorobiphenyl co-treated with PCB 180] results in decreased expression of RASGRP4 mRNA (PMID 25510870)
- [the compound co-treated with 2,5,2',5'-tetrachlorobiphenyl co-treated with 2,4,5,2',5'-pentachlorobiphenyl co-treated with 2,2',3',4,4',5-hexachlorobiphenyl co-treated with 2,4,5,2',4',5'-hexachlorobiphenyl co-treated with PCB 180] results in increased expression of RASSF3 mRNA (PMID 25510870)
- [the compound co-treated with 2,5,2',5'-tetrachlorobiphenyl co-treated with 2,4,5,2',5'-pentachlorobiphenyl co-treated with 2,2',3',4,4',5-hexachlorobiphenyl co-treated with 2,4,5,2',4',5'-hexachlorobiphenyl co-treated with PCB 180] results in increased expression of RASSF4 mRNA (PMID 25510870)
- [the compound co-treated with 2,5,2',5'-tetrachlorobiphenyl co-treated with 2,4,5,2',5'-pentachlorobiphenyl co-treated with 2,2',3',4,4',5-hexachlorobiphenyl co-treated with 2,4,5,2',4',5'-hexachlorobiphenyl co-treated with PCB 180] results in increased expression of RBL1 mRNA (PMID 25510870)
- [the compound co-treated with 2,5,2',5'-tetrachlorobiphenyl co-treated with 2,4,5,2',5'-pentachlorobiphenyl co-treated with 2,2',3',4,4',5-hexachlorobiphenyl co-treated with 2,4,5,2',4',5'-hexachlorobiphenyl co-treated with PCB 180] results in increased expression of RBM12B2 mRNA (PMID 25510870)
- [the compound co-treated with 2,5,2',5'-tetrachlorobiphenyl co-treated with 2,4,5,2',5'-pentachlorobiphenyl co-treated with 2,2',3',4,4',5-hexachlorobiphenyl co-treated with 2,4,5,2',4',5'-hexachlorobiphenyl co-treated with PCB 180] results in increased expression of RBM33 mRNA (PMID 25510870)
- [the compound co-treated with 2,5,2',5'-tetrachlorobiphenyl co-treated with 2,4,5,2',5'-pentachlorobiphenyl co-treated with 2,2',3',4,4',5-hexachlorobiphenyl co-treated with 2,4,5,2',4',5'-hexachlorobiphenyl co-treated with PCB 180] results in decreased expression of RBM41 mRNA (PMID 25510870)
- [the compound co-treated with 2,5,2',5'-tetrachlorobiphenyl co-treated with 2,4,5,2',5'-pentachlorobiphenyl co-treated with 2,2',3',4,4',5-hexachlorobiphenyl co-treated with 2,4,5,2',4',5'-hexachlorobiphenyl co-treated with PCB 180] results in increased expression of RBM4B mRNA (PMID 25510870)
- [the compound co-treated with 2,5,2',5'-tetrachlorobiphenyl co-treated with 2,4,5,2',5'-pentachlorobiphenyl co-treated with 2,2',3',4,4',5-hexachlorobiphenyl co-treated with 2,4,5,2',4',5'-hexachlorobiphenyl co-treated with PCB 180] results in increased expression of RBMS1 mRNA (PMID 25510870)
- [the compound co-treated with 2,5,2',5'-tetrachlorobiphenyl co-treated with 2,4,5,2',5'-pentachlorobiphenyl co-treated with 2,2',3',4,4',5-hexachlorobiphenyl co-treated with 2,4,5,2',4',5'-hexachlorobiphenyl co-treated with PCB 180] results in increased expression of RBMX mRNA (PMID 25510870)
- [the compound co-treated with 2,5,2',5'-tetrachlorobiphenyl co-treated with 2,4,5,2',5'-pentachlorobiphenyl co-treated with 2,2',3',4,4',5-hexachlorobiphenyl co-treated with 2,4,5,2',4',5'-hexachlorobiphenyl co-treated with PCB 180] results in decreased expression of RBP7 mRNA (PMID 25510870)
- [the compound co-treated with 2,5,2',5'-tetrachlorobiphenyl co-treated with 2,4,5,2',5'-pentachlorobiphenyl co-treated with 2,2',3',4,4',5-hexachlorobiphenyl co-treated with 2,4,5,2',4',5'-hexachlorobiphenyl co-treated with PCB 180] results in increased expression of RCOR2 mRNA (PMID 25510870)
- [the compound co-treated with 2,5,2',5'-tetrachlorobiphenyl co-treated with 2,4,5,2',5'-pentachlorobiphenyl co-treated with 2,2',3',4,4',5-hexachlorobiphenyl co-treated with 2,4,5,2',4',5'-hexachlorobiphenyl co-treated with PCB 180] results in increased expression of RCOR3 mRNA (PMID 25510870)
- [the compound co-treated with 2,5,2',5'-tetrachlorobiphenyl co-treated with 2,4,5,2',5'-pentachlorobiphenyl co-treated with 2,2',3',4,4',5-hexachlorobiphenyl co-treated with 2,4,5,2',4',5'-hexachlorobiphenyl co-treated with PCB 180] results in increased expression of RECQL4 mRNA (PMID 25510870)
- [the compound co-treated with 2,5,2',5'-tetrachlorobiphenyl co-treated with 2,4,5,2',5'-pentachlorobiphenyl co-treated with 2,2',3',4,4',5-hexachlorobiphenyl co-treated with 2,4,5,2',4',5'-hexachlorobiphenyl co-treated with PCB 180] results in decreased expression of REG1 mRNA (PMID 25510870)
- [the compound co-treated with 2,5,2',5'-tetrachlorobiphenyl co-treated with 2,4,5,2',5'-pentachlorobiphenyl co-treated with 2,2',3',4,4',5-hexachlorobiphenyl co-treated with 2,4,5,2',4',5'-hexachlorobiphenyl co-treated with PCB 180] results in decreased expression of RELB mRNA (PMID 25510870)
- [the compound co-treated with 2,5,2',5'-tetrachlorobiphenyl co-treated with 2,4,5,2',5'-pentachlorobiphenyl co-treated with 2,2',3',4,4',5-hexachlorobiphenyl co-treated with 2,4,5,2',4',5'-hexachlorobiphenyl co-treated with PCB 180] results in decreased expression of RELL2 mRNA (PMID 25510870)
- [the compound co-treated with 2,5,2',5'-tetrachlorobiphenyl co-treated with 2,4,5,2',5'-pentachlorobiphenyl co-treated with 2,2',3',4,4',5-hexachlorobiphenyl co-treated with 2,4,5,2',4',5'-hexachlorobiphenyl co-treated with PCB 180] results in decreased expression of RERE mRNA (PMID 25510870)
- [the compound co-treated with 2,5,2',5'-tetrachlorobiphenyl co-treated with 2,4,5,2',5'-pentachlorobiphenyl co-treated with 2,2',3',4,4',5-hexachlorobiphenyl co-treated with 2,4,5,2',4',5'-hexachlorobiphenyl co-treated with PCB 180] results in increased expression of RET mRNA (PMID 25510870)
- [the compound co-treated with 2,5,2',5'-tetrachlorobiphenyl co-treated with 2,4,5,2',5'-pentachlorobiphenyl co-treated with 2,2',3',4,4',5-hexachlorobiphenyl co-treated with 2,4,5,2',4',5'-hexachlorobiphenyl co-treated with PCB 180] results in increased expression of RETNLA mRNA (PMID 25510870)
- [the compound co-treated with 2,5,2',5'-tetrachlorobiphenyl co-treated with 2,4,5,2',5'-pentachlorobiphenyl co-treated with 2,2',3',4,4',5-hexachlorobiphenyl co-treated with 2,4,5,2',4',5'-hexachlorobiphenyl co-treated with PCB 180] results in decreased expression of RETNLB mRNA (PMID 25510870)
- [the compound co-treated with 2,5,2',5'-tetrachlorobiphenyl co-treated with 2,4,5,2',5'-pentachlorobiphenyl co-treated with 2,2',3',4,4',5-hexachlorobiphenyl co-treated with 2,4,5,2',4',5'-hexachlorobiphenyl co-treated with PCB 180] results in increased expression of RETNLG mRNA (PMID 25510870)
- [the compound co-treated with 2,5,2',5'-tetrachlorobiphenyl co-treated with 2,4,5,2',5'-pentachlorobiphenyl co-treated with 2,2',3',4,4',5-hexachlorobiphenyl co-treated with 2,4,5,2',4',5'-hexachlorobiphenyl co-treated with PCB 180] results in increased expression of RFC3 mRNA (PMID 25510870)
- [the compound co-treated with 2,5,2',5'-tetrachlorobiphenyl co-treated with 2,4,5,2',5'-pentachlorobiphenyl co-treated with 2,2',3',4,4',5-hexachlorobiphenyl co-treated with 2,4,5,2',4',5'-hexachlorobiphenyl co-treated with PCB 180] results in decreased expression of RFFL mRNA (PMID 25510870)
- [the compound co-treated with 2,5,2',5'-tetrachlorobiphenyl co-treated with 2,4,5,2',5'-pentachlorobiphenyl co-treated with 2,2',3',4,4',5-hexachlorobiphenyl co-treated with 2,4,5,2',4',5'-hexachlorobiphenyl co-treated with PCB 180] results in increased expression of RFWD3 mRNA (PMID 25510870)
- [the compound co-treated with 2,5,2',5'-tetrachlorobiphenyl co-treated with 2,4,5,2',5'-pentachlorobiphenyl co-treated with 2,2',3',4,4',5-hexachlorobiphenyl co-treated with 2,4,5,2',4',5'-hexachlorobiphenyl co-treated with PCB 180] results in increased expression of RFX5 mRNA (PMID 25510870)
- [the compound co-treated with 2,5,2',5'-tetrachlorobiphenyl co-treated with 2,4,5,2',5'-pentachlorobiphenyl co-treated with 2,2',3',4,4',5-hexachlorobiphenyl co-treated with 2,4,5,2',4',5'-hexachlorobiphenyl co-treated with PCB 180] results in increased expression of RGS13 mRNA (PMID 25510870)
- [the compound co-treated with 2,5,2',5'-tetrachlorobiphenyl co-treated with 2,4,5,2',5'-pentachlorobiphenyl co-treated with 2,2',3',4,4',5-hexachlorobiphenyl co-treated with 2,4,5,2',4',5'-hexachlorobiphenyl co-treated with PCB 180] results in decreased expression of RGS7BP mRNA (PMID 25510870)
- [the compound co-treated with 2,5,2',5'-tetrachlorobiphenyl co-treated with 2,4,5,2',5'-pentachlorobiphenyl co-treated with 2,2',3',4,4',5-hexachlorobiphenyl co-treated with 2,4,5,2',4',5'-hexachlorobiphenyl co-treated with PCB 180] results in decreased expression of RGS8 mRNA (PMID 25510870)
- [the compound co-treated with 2,5,2',5'-tetrachlorobiphenyl co-treated with 2,4,5,2',5'-pentachlorobiphenyl co-treated with 2,2',3',4,4',5-hexachlorobiphenyl co-treated with 2,4,5,2',4',5'-hexachlorobiphenyl co-treated with PCB 180] results in decreased expression of RGS9 mRNA (PMID 25510870)
- [the compound co-treated with 2,5,2',5'-tetrachlorobiphenyl co-treated with 2,4,5,2',5'-pentachlorobiphenyl co-treated with 2,2',3',4,4',5-hexachlorobiphenyl co-treated with 2,4,5,2',4',5'-hexachlorobiphenyl co-treated with PCB 180] results in increased expression of RHOX2C mRNA (PMID 25510870)
- [the compound co-treated with 2,5,2',5'-tetrachlorobiphenyl co-treated with 2,4,5,2',5'-pentachlorobiphenyl co-treated with 2,2',3',4,4',5-hexachlorobiphenyl co-treated with 2,4,5,2',4',5'-hexachlorobiphenyl co-treated with PCB 180] results in decreased expression of RHOX3E mRNA (PMID 25510870)
- [the compound co-treated with 2,5,2',5'-tetrachlorobiphenyl co-treated with 2,4,5,2',5'-pentachlorobiphenyl co-treated with 2,2',3',4,4',5-hexachlorobiphenyl co-treated with 2,4,5,2',4',5'-hexachlorobiphenyl co-treated with PCB 180] results in decreased expression of RIMS1 mRNA (PMID 25510870)
- [the compound co-treated with 2,5,2',5'-tetrachlorobiphenyl co-treated with 2,4,5,2',5'-pentachlorobiphenyl co-treated with 2,2',3',4,4',5-hexachlorobiphenyl co-treated with 2,4,5,2',4',5'-hexachlorobiphenyl co-treated with PCB 180] results in decreased expression of RIPK4 mRNA (PMID 25510870)
- [the compound co-treated with 2,5,2',5'-tetrachlorobiphenyl co-treated with 2,4,5,2',5'-pentachlorobiphenyl co-treated with 2,2',3',4,4',5-hexachlorobiphenyl co-treated with 2,4,5,2',4',5'-hexachlorobiphenyl co-treated with PCB 180] results in decreased expression of RIT2 mRNA (PMID 25510870)
- [the compound co-treated with 2,5,2',5'-tetrachlorobiphenyl co-treated with 2,4,5,2',5'-pentachlorobiphenyl co-treated with 2,2',3',4,4',5-hexachlorobiphenyl co-treated with 2,4,5,2',4',5'-hexachlorobiphenyl co-treated with PCB 180] results in decreased expression of RMRP mRNA (PMID 25510870)
- [the compound co-treated with 2,5,2',5'-tetrachlorobiphenyl co-treated with 2,4,5,2',5'-pentachlorobiphenyl co-treated with 2,2',3',4,4',5-hexachlorobiphenyl co-treated with 2,4,5,2',4',5'-hexachlorobiphenyl co-treated with PCB 180] results in decreased expression of RNF112 mRNA (PMID 25510870)
- [the compound co-treated with 2,5,2',5'-tetrachlorobiphenyl co-treated with 2,4,5,2',5'-pentachlorobiphenyl co-treated with 2,2',3',4,4',5-hexachlorobiphenyl co-treated with 2,4,5,2',4',5'-hexachlorobiphenyl co-treated with PCB 180] results in decreased expression of RNF141 mRNA (PMID 25510870)

Compound: 2,4,4'-trichlorobiphenyl (MeSH C081766)
